St8sia1: innate immunity interactions
Curated in InnateDB. Organism: Mus musculus.

Stat4 interacts with St8sia1 (transcriptional regulation; St8sia1 dna). chromatin immunoprecipitation array, CD4-positive helper T cell, PMID 19710469
Tal1 interacts with St8sia1 (physical association; St8sia1 dna). chromatin immunoprecipitation assay, hematopoietic progenitor cell, hematopoietic cell line, PMID 19346495